Regulated entity: SOS2
Type: protein
Organism: Homo sapiens
Identifier: Q07890
Protein name: Son of sevenless homolog 2

Curated causal relations that act on it:
GRB2 (Growth factor receptor-bound protein 2) up-regulates SOS2 by binding.
  Evidence (PMID 21779497; Homo sapiens): Grb2 binds and activates sos, which then activates ras, and this activates p110 independently of p85.